UDP-N-acetyl-alpha-D-glucosamine biosynthesis in Francisella tularensis subsp. tularensis (strain SCHU S4 / Schu 4)

Class: Nucleotide-sugar biosynthesis

Sub-pathway: N-acetyl-alpha-D-glucosamine 1-phosphate from alpha-D-glucosamine 6-phosphate (route II)
Step 2 of 2: Bifunctional protein GlmU, gene glmU (FTT_0387), UniProt Q5NHR0, EC 2.7.7.23, 2.3.1.157
  alpha-D-glucosamine 1-phosphate + acetyl-CoA = N-acetyl-alpha-D-glucosamine 1-phosphate + CoA + H(+) [RHEA:13725]
  N-acetyl-alpha-D-glucosamine 1-phosphate + UTP + H(+) = UDP-N-acetyl-alpha-D-glucosamine + diphosphate [RHEA:13509]
  Cofactors: Mg(2+)
  Location: Cytoplasm
  Function: Catalyzes the last two sequential reactions in the de novo biosynthetic pathway for UDP-N-acetylglucosamine (UDP-GlcNAc). The C-terminal domain catalyzes the transfer of acetyl group from acetyl coenzyme A to glucosamine-1-phosphate (GlcN-1-P) to produce N-acetylglucosamine-1-phosphate (GlcNAc-1-P), which is converted into UDP-GlcNAc by the transfer of uridine 5-monophosphate (from uridine 5-triphosphate), a reaction catalyzed by the N-terminal domain.
  Evidence for the pathway: by sequence model

Sub-pathway: UDP-N-acetyl-alpha-D-glucosamine from N-acetyl-alpha-D-glucosamine 1-phosphate
Step 1 of 1: Bifunctional protein GlmU, gene glmU (FTT_0387), UniProt Q5NHR0, EC 2.7.7.23, 2.3.1.157
  alpha-D-glucosamine 1-phosphate + acetyl-CoA = N-acetyl-alpha-D-glucosamine 1-phosphate + CoA + H(+) [RHEA:13725]
  N-acetyl-alpha-D-glucosamine 1-phosphate + UTP + H(+) = UDP-N-acetyl-alpha-D-glucosamine + diphosphate [RHEA:13509]
  Cofactors: Mg(2+)
  Location: Cytoplasm
  Evidence for the pathway: by sequence model
